Pathway: L-methionine biosynthesis via de novo pathway
Organism: Rhodopseudomonas palustris (strain BisB18)

Class: Amino-acid biosynthesis

Sub-pathway: O-acetyl-L-homoserine from L-homoserine
Step 1 of 1: Homoserine O-acetyltransferase, gene metXA (RPC_4281), UniProt Q20YI1, EC 2.3.1.31
  L-homoserine + acetyl-CoA = O-acetyl-L-homoserine + CoA [RHEA:13701]
  Location: Cytoplasm
  Evidence for the pathway: by sequence model
